SMAD3: pathway-derived functional interactions
Reactome functional interaction network. Organism: Homo sapiens.

SMAD3 acts on [activation, expression control, same complex, same reaction, shared input] MYC.
SMAD3 acts on [activation, same complex, same reaction, shared input] MAX, ZBTB17.
SMAD3 acts on [activation, same complex, shared input] ESR1, TGIF1, TGIF2, YBX1.
SMAD3 acts on [catalysis, same complex, shared input] RPS27A, UBA52, UBB, UBC.
SMAD3 acts on [expression control, same complex, same reaction, shared input] JUN.
SMAD3 acts on [expression control, same complex, shared input] AR, HNF4A.
SMAD3 acts on [expression control] AKR1B1, ANKRD1, APOB, AREG, BTRC, CCL2, COL3A1, COL6A1, COL6A3, COL7A1, DSPP, EDN1, EPO, EPX, GADD45B, LEF1, MIA2, MMP13, MMP9, NOL3, PTHLH, TIMP1, TNC, TNNC1, VEGFA, VIP, ZNF823.
SMAD3 acts on and is acted on by [activation, expression control, same complex, same reaction, shared input] NR3C1.
SMAD3 acts on and is inhibited (-) by [activation, inhibition, same complex, shared input] FOXG1, HDAC1, NANOG, POU5F1, SOX2.
SMAD3 inhibits (-) [activation, inhibition, same complex, shared input] EP300, FOXH1.
SMAD3 inhibits (-) [inhibition, same complex, shared input] TFE3, WWTR1.
SMAD3 inhibits (-) and is acted on by [activation, expression control, inhibition, same complex, shared input] SP1.
SMAD3 inhibits (-) and is acted on by [activation, inhibition, same complex, same reaction, shared input] SMAD2.
SMAD3 inhibits (-) and is acted on by [activation, inhibition, same complex, shared input] MYOD1.
SMAD3 inhibits (-) and is acted on by [activation, inhibition, shared input] TCF3.
SMAD3 inhibits (-) and is acted on by [activation, inhibition] MYF5, MYF6, MYOG, RARA, RXRA.
SMAD3 is acted on by [activation, same complex, same reaction, shared input] SMAD4.
SMAD3 is acted on by [activation, same complex, shared input] PPM1A, TGFB1.
SMAD3 is acted on by [activation] CDK2, CDK4, CTDSP1, CTDSP2, CTDSPL, DAB2, KAT2A, KAT2B, KPNA2, KPNB1, NCOA1, NUP153, NUP214, PIAS3.
SMAD3 is acted on by [catalysis] ACVR1B, ACVR1C, ACVR2A, ACVR2B, CCNC, CCNK, CCNT1, CCNT2, CDK8, CDK9, CFC1, CRIPTO, GDF1, INHBA, INHBB, NODAL, UBE2D1, UBE2D3.
SMAD3 is acted on by [expression control, same complex, same reaction, shared input] FOS.
SMAD3 is acted on by [expression control, same complex, shared input] CEBPB, TCF7L2.
SMAD3 is acted on by [expression control] PPARG, ZNF263.
SMAD3 is functionally linked, without direction, to [activation, catalysis, inhibition] MAPK1, MAPK3.
SMAD3 is functionally linked, without direction, to [activation, inhibition, same complex, same reaction, shared input] TGFBR1, TGFBR2.
SMAD3 is functionally linked, without direction, to [activation, inhibition] CITED1, CREBBP.
SMAD3 is functionally linked, without direction, to [same complex, same reaction, shared input] FOXO1, FOXO3, FOXO4, MIXL1, ZFYVE9.
SMAD3 is functionally linked, without direction, to [same complex, same reaction] PML.
SMAD3 is functionally linked, without direction, to [same complex, shared input] ARNT, ATF2, CBFB, CTNNB1, DLX1, E2F4, E2F5, EOMES, FOXA2, GATA3, GATA4, GATA6, HIF1A, IL37, IRF7, MED15, MEF2C, MEN1, MTMR4, NCOR2, NEDD4L, NOTCH4, PARP1, PMEPA1, RBL1, RUNX1, RUNX2, RUNX3, SKIL, SMURF2, SPTBN1, STUB1, TBPL2, TBXT, TEAD2, TEAD4, TFDP1, TFDP2, TRIM33, VDR, YAP1.
SMAD3 is functionally linked, without direction, to [same complex] ATF3, AXIN1, SP3, USP15.
SMAD3 is functionally linked, without direction, to [same reaction] ATP1B4, CREB1, HELLS, KLF16, MYCN, SNW1.
SMAD3 is functionally linked, without direction, to [shared input] CAV1, NCOA2, SMURF1.
SMAD3 is inhibited by (-) [activation, inhibition, shared input] SMAD7.
SMAD3 is inhibited by (-) [activation, inhibition] STRAP.
SMAD3 is inhibited by (-) [inhibition, same complex, shared input] NCOR1, SKI.
SMAD3 is inhibited by (-) [inhibition] DRAP1, FKBP1A, HDAC2, HSPA8, PIAS4, RBBP4, RBBP7, SAP18, SAP30, SIN3A, SIN3B, SNIP1.